A mathematical model


Species
- OR1: initial 1
- OR2: initial 1
- OR3: initial 1
- pCI: symbol CI; initial 0
- pCro: symbol Cro; initial 0
- R2: symbol CI2; initial 0
- C2: symbol Cro2; initial 0
- ROR1: initial 0
- ROR2: initial 0
- ROR3: initial 0
- COR1: initial 0
- COR2: initial 0
- COR3: initial 0
- EmptySet: initial 0

Reactions
1. SynReaction1: EmptySet => pCI
   modifiers: OR3, OR2
   rate = default * ks_CI
2. SynReaction2: EmptySet => pCI
   modifiers: OR3, COR2
   rate = default * ks_CI
3. SynReaction3: EmptySet => pCI
   modifiers: OR3, ROR2
   rate = default * ks_CIcoop
4. SynReaction4: EmptySet => pCro
   modifiers: OR1, OR2
   rate = default * ks_Cro
5. DegReaction1: pCI => EmptySet
   modifiers: pCI
   rate = default * CI * kd_CI
6. DegReaction2: pCro => EmptySet
   modifiers: pCro
   rate = default * Cro * kd_Cro
7. DimReaction1: 2 pCI <=> R2
   modifiers: pCI, R2
   rate = default * (kb_DimerCI * 0.5 * CI * (CI - 1) - CI2 * ku_Dimer)
8. DimReaction2: 2 pCro <=> C2
   modifiers: pCro, C2
   rate = default * (kb_DimerCro * 0.5 * Cro * (Cro - 1) - Cro2 * ku_Dimer)
9. BindReaction1: OR1 + R2 => ROR1
   modifiers: OR1, R2
   rate = default * OR1 * CI2 * kb_DimerDNA
10. BindReaction2: OR2 + R2 => ROR2
   modifiers: OR2, R2
   rate = default * OR2 * CI2 * kb_DimerDNA
11. BindReaction3: OR3 + R2 => ROR3
   modifiers: OR3, R2
   rate = default * OR3 * CI2 * kb_DimerDNA
12. BindReaction4: OR1 + C2 => COR1
   modifiers: OR1, C2
   rate = default * OR1 * Cro2 * kb_DimerDNA
13. BindReaction5: OR2 + C2 => COR2
   modifiers: OR2, C2
   rate = default * OR2 * Cro2 * kb_DimerDNA
14. BindReaction6: OR3 + C2 => COR3
   modifiers: OR3, C2
   rate = default * OR3 * Cro2 * kb_DimerDNA
15. UnbindReaction1: ROR1 => OR1 + R2
   modifiers: OR2, ROR1
   rate = default * ROR1 * ku_CI2OR1
16. UnbindReaction2: ROR1 => OR1 + R2
   modifiers: ROR2, OR3, ROR1
   rate = default * ROR1 * ku_CI2OR1c1
17. UnbindReaction3: ROR1 => OR1 + R2
   modifiers: ROR2, ROR3, ROR1
   rate = default * ROR1 * ku_CI2OR1c2
18. UnbindReaction4: ROR1 => OR1 + R2
   modifiers: ROR2, COR3, ROR1
   rate = default * ROR1 * ku_CI2OR1c1
19. UnbindReaction5: ROR1 => OR1 + R2
   modifiers: COR2, ROR1
   rate = default * ROR1 * ku_CI2OR1
20. UnbindReaction6: ROR2 => R2 + OR2
   modifiers: OR1, OR3, ROR2
   rate = default * ROR2 * ku_CI2OR2
21. UnbindReaction7: ROR2 => R2 + OR2
   modifiers: ROR1, OR3, ROR2
   rate = default * ROR2 * ku_CI2OR2c1
22. UnbindReaction8: ROR2 => R2 + OR2
   modifiers: OR1, ROR3, ROR2
   rate = default * ROR2 * ku_CI2OR2c2
23. UnbindReaction9: ROR2 => R2 + OR2
   modifiers: ROR1, ROR3, ROR2
   rate = default * ROR2 * ku_CI2OR2c3
24. UnbindReaction10: ROR2 => R2 + OR2
   modifiers: COR1, OR3, ROR2
   rate = default * ROR2 * ku_CI2OR2
25. UnbindReaction11: ROR2 => R2 + OR2
   modifiers: OR1, COR3, ROR2
   rate = default * ROR2 * ku_CI2OR2
26. UnbindReaction12: ROR2 => R2 + OR2
   modifiers: COR1, COR3, ROR2
   rate = default * ROR2 * ku_CI2OR2
27. UnbindReaction13: ROR2 => R2 + OR2
   modifiers: ROR1, COR3, ROR2
   rate = default * ROR2 * ku_CI2OR2c1
28. UnbindReaction14: ROR2 => R2 + OR2
   modifiers: COR1, ROR3, ROR2
   rate = default * ROR2 * ku_CI2OR2c2
29. UnbindReaction15: ROR3 => R2 + OR3
   modifiers: OR2, ROR3
   rate = default * ROR3 * ku_CI2OR3
30. UnbindReaction16: ROR3 => R2 + OR3
   modifiers: ROR2, OR1, ROR3
   rate = default * ROR3 * ku_CI2OR3c1
31. UnbindReaction17: ROR3 => R2 + OR3
   modifiers: ROR2, ROR1, ROR3
   rate = default * ROR3 * ku_CI2OR3c2
32. UnbindReaction18: ROR3 => R2 + OR3
   modifiers: ROR2, COR1, ROR3
   rate = default * ROR3 * ku_CI2OR3c1
33. UnbindReaction19: ROR3 => R2 + OR3
   modifiers: COR2, ROR3
   rate = default * ROR3 * ku_CI2OR3
34. UnbindReaction20: COR1 => C2 + OR1
   modifiers: OR2, COR1
   rate = default * COR1 * ku_Cro2OR1
35. UnbindReaction21: COR1 => C2 + OR1
   modifiers: ROR2, COR1
   rate = default * COR1 * ku_Cro2OR1
36. UnbindReaction22: COR1 => C2 + OR1
   modifiers: COR2, OR3, COR1
   rate = default * COR1 * ku_Cro2OR1c1
37. UnbindReaction23: COR1 => C2 + OR1
   modifiers: COR2, ROR3, COR1
   rate = default * COR1 * ku_Cro2OR1c1
38. UnbindReaction24: COR1 => C2 + OR1
   modifiers: COR2, COR3, COR1
   rate = default * COR1 * ku_Cro2OR1c2
39. UnbindReaction25: COR2 => C2 + OR2
   modifiers: OR1, OR3, COR2
   rate = default * COR2 * ku_Cro2OR2
40. UnbindReaction26: COR2 => C2 + OR2
   modifiers: ROR1, OR3, COR2
   rate = default * COR2 * ku_Cro2OR2
41. UnbindReaction27: COR2 => C2 + OR2
   modifiers: OR1, ROR3, COR2
   rate = default * COR2 * ku_Cro2OR2
42. UnbindReaction28: COR2 => C2 + OR2
   modifiers: ROR1, ROR3, COR2
   rate = default * COR2 * ku_Cro2OR2
43. UnbindReaction29: COR2 => C2 + OR2
   modifiers: COR1, OR3, COR2
   rate = default * COR2 * ku_Cro2OR2c1
44. UnbindReaction30: COR2 => C2 + OR2
   modifiers: OR1, COR3, COR2
   rate = default * COR2 * ku_Cro2OR2c2
45. UnbindReaction31: COR2 => C2 + OR2
   modifiers: COR1, COR3, COR2
   rate = default * COR2 * ku_Cro2OR2c3
46. UnbindReaction32: COR2 => C2 + OR2
   modifiers: ROR1, COR3, COR2
   rate = default * COR2 * ku_Cro2OR2c2
47. UnbindReaction33: COR2 => C2 + OR2
   modifiers: COR1, ROR3, COR2
   rate = default * COR2 * ku_Cro2OR2c1
48. UnbindReaction34: COR3 => C2 + OR3
   modifiers: OR2, COR3
   rate = default * COR3 * ku_Cro2OR3
49. UnbindReaction35: COR3 => C2 + OR3
   modifiers: ROR2, COR3
   rate = default * COR3 * ku_Cro2OR3
50. UnbindReaction36: COR3 => C2 + OR3
   modifiers: COR2, OR1, COR3
   rate = default * COR3 * ku_Cro2OR3c1
51. UnbindReaction37: COR3 => C2 + OR3
   modifiers: COR2, ROR1, COR3
   rate = default * COR3 * ku_Cro2OR3c1
52. UnbindReaction38: COR3 => C2 + OR3
   modifiers: COR2, COR1, COR3
   rate = default * COR3 * ku_Cro2OR3c2

Parameters
kb_DimerDNA (binding rate of protein to DNA) = 0.021; ku_CI2OR1 (unbinding rate of CI2 from OR1) = 0.03998; ku_CI2OR1c1 (unbinding rate of CI2 from OR1 with coop 1) = 0.0005; ku_CI2OR1c2 (unbinding rate of CI2 from OR1 with coop 2) = 0.05531; ku_CI2OR2 (unbinding rate of CI2 from OR2) = 1.026; ku_CI2OR2c1 (unbinding rate of CI2 from OR2 with coop 1) = 0.01284; ku_CI2OR2c2 (unbinding rate of CI2 from OR2 with coop 2) = 0.00928; ku_CI2OR2c3 (unbinding rate of CI2 from OR2 with coop 3) = 0.01284; ku_CI2OR3 (unbinding rate of CI2 from OR3) = 5.19753; ku_CI2OR3c1 (unbinding rate of CI2 from OR3 with coop 1) = 0.04702; ku_CI2OR3c2 (unbinding rate of CI2 from OR3 with coop 2) = 5.19753; ku_Cro2OR1 (unbinding rate of Cro2 from OR1) = 0.08999
ku_Cro2OR1c1 (unbinding rate of Cro2 from OR1 with coop 1) = 0.01776; ku_Cro2OR1c2 (unbinding rate of Cro2 from OR1 with coop 2) = 0.05531; ku_Cro2OR2 (unbinding rate of Cro2 from OR2) = 0.6306; ku_Cro2OR2c1 (unbinding rate of Cro2 from OR2 with coop 1) = 0.12448; ku_Cro2OR2c2 (unbinding rate of Cro2 from OR2 with coop 2) = 0.23822; ku_Cro2OR2c3 (unbinding rate of Cro2 from OR2 with coop 3) = 0.14641; ku_Cro2OR3 (unbinding rate of Cro2 from OR3) = 0.00928; ku_Cro2OR3c1 (unbinding rate of Cro2 from OR3 with coop 1) = 0.00351; ku_Cro2OR3c2 (unbinding rate of Cro2 from OR3 with coop 2) = 0.01092; kb_DimerCI (association rate of CI monomer to dimer) = 0.05; kb_DimerCro (association rate of Cro monomer to dimer) = 0.0307; ku_Dimer (disassociation rate of dimer) = 0.5
kd_CI (degradation rate of CI) = 0.0007; kd_Cro (degradation rate of Cro) = 0.0025; ks_CI (synthesis rate of CI) = 0.0069; ks_CIcoop (synthesis rate of CI with cooperativity) = 0.066; ks_Cro (synthesis rate of Cro) = 0.0929; default1 = 1

This is Cao2010 - Epigenetic state of lysogeny in phage lambda (BioModels MODEL1308080003).



References: 1. Xiaomei Zhu, Lan Yin, Leroy Hood, David Galas and Ping Ao, Efficiency, Robustness and Stochasticity of Gene Regulatory networks in Systems biology: Lambda switch as a working example, 2006. 2. Adam Arkin, John Ross and Harley H. McAdams, Stochastic kinetic analysis of developmental pathway bifurcation in phage lambda-infected Escherichia coli cells, 1998, Genetics, 149: 1633-1648. 3. GenBank sequence: NC_001416 is the whole genome sequence of phage lambda.